Pramel7 (MGI:MGI:2156391)
Organism: Mus musculus
Type: Gene Ontology causal activity model

Annotated activities:
- Pramel7 acts causally upstream of or within stem cell population maintenance (acts on population of epiblast cell) [direct assay: PMID 21425410]
- Pramel7 acts causally upstream of or within regulation of ERK1 and ERK2 cascade [direct assay: PMID 21425410]